DHODH (Homo sapiens): relations recorded in Recon X
Pathway Commons derived these pairs by rule from the database's reactions. Any PMIDs belong to those reactions, and may not test the pair.

DHODH catalyses a step that follows the step catalysed by ALDH1B1 [PMID 9693067, 10453733, 10727948, 11047755]; ALDH2 [PMID 9693067, 10453733, 10727948, 11047755]; ALDH3A2 [PMID 9693067, 10453733, 10727948, 11047755]; ALDH7A1 [PMID 9693067, 10453733, 10727948, 11047755]; ALDH9A1 [PMID 9693067, 10453733, 10727948, 11047755]; CAD [PMID 165196, 2565865, 6105839, 8619816, 9693067, 10727948 and 2 more]; CFAP410 [PMID 340460, 2115809, 2923620, 3338458, 8401296, 8549872 and 7 more]; COQ3 [PMID 1965190, 7380842, 9693067, 10727948, 10777520, 11051212]; ENTPD1 [PMID 3081514, 9693067, 10727948]; ENTPD3 [PMID 3081514, 9693067, 10727948]; ENTPD8 [PMID 3081514, 9693067, 10727948]; LEFTY1 [PMID 3597357, 9214289, 9693067, 10727948]; MARK1 [PMID 340460, 2115809, 2923620, 3338458, 8401296, 8549872 and 7 more]; PFKL [PMID 340460, 2115809, 2923620, 3338458, 8401296, 8549872 and 7 more]; PFKM [PMID 340460, 2115809, 2923620, 3338458, 8401296, 8549872 and 7 more]; PFKP [PMID 340460, 2115809, 2923620, 3338458, 8401296, 8549872 and 7 more]; PYCR1 [PMID 3597357, 9214289, 9693067, 10727948]; PYCR2 [PMID 3597357, 9214289, 9693067, 10727948]; PYCR3 [PMID 3597357, 9214289, 9693067, 10727948]; VNN1 [PMID 9693067, 10453733, 10727948, 11047755]; VNN2 [PMID 9693067, 10453733, 10727948, 11047755]; VNN3P [PMID 9693067, 10453733, 10727948, 11047755].
DHODH catalyses a step that precedes the step catalysed by ALDH1B1 [PMID 9693067, 10453733, 10727948, 11047755]; ALDH2 [PMID 9693067, 10453733, 10727948, 11047755]; ALDH3A2 [PMID 9693067, 10453733, 10727948, 11047755]; ALDH7A1 [PMID 9693067, 10453733, 10727948, 11047755]; ALDH9A1 [PMID 9693067, 10453733, 10727948, 11047755]; CFAP410 [PMID 340460, 2115809, 2923620, 3338458, 8401296, 8549872 and 7 more]; ENTPD1 [PMID 3081514, 9693067, 10727948]; ENTPD3 [PMID 3081514, 9693067, 10727948]; ENTPD8 [PMID 3081514, 9693067, 10727948]; LEFTY1 [PMID 3597357, 9214289, 9693067, 10727948]; MARK1 [PMID 340460, 2115809, 2923620, 3338458, 8401296, 8549872 and 7 more]; PFKL [PMID 340460, 2115809, 2923620, 3338458, 8401296, 8549872 and 7 more]; PFKM [PMID 340460, 2115809, 2923620, 3338458, 8401296, 8549872 and 7 more]; PFKP [PMID 340460, 2115809, 2923620, 3338458, 8401296, 8549872 and 7 more]; PYCR1 [PMID 3597357, 9214289, 9693067, 10727948]; PYCR2 [PMID 3597357, 9214289, 9693067, 10727948]; PYCR3 [PMID 3597357, 9214289, 9693067, 10727948]; TM7SF2 [PMID 7419607, 9693067, 10727948]; VNN1 [PMID 9693067, 10453733, 10727948, 11047755]; VNN2 [PMID 9693067, 10453733, 10727948, 11047755]; VNN3P [PMID 9693067, 10453733, 10727948, 11047755].
DHODH controls consumption of (S)-dihydroorotate [PMID 165196, 6105839, 9693067, 10727948, 10889450, 13115431]; coenzyme Q10 [PMID 165196, 6105839, 9693067, 10727948, 10889450, 13115431].
DHODH controls production of orotate [PMID 165196, 6105839, 9693067, 10727948, 10889450, 13115431]; ubiquinol-10 [PMID 9693067, 10727948].